Enterobacterial common antigen biosynthesis in Salmonella gallinarum (strain 287/91 / NCTC 13346)

Class: Bacterial outer membrane biogenesis

Member: TDP-N-acetylfucosamine:lipid II N-acetylfucosaminyltransferase, gene wecF (SG3516), UniProt B5RFR1, EC 2.4.1.325
  beta-D-ManNAcA-(1->4)-alpha-D-GlcNAc-di-trans,octa-cis-undecaprenyl diphosphate + dTDP-4-acetamido-4,6-dideoxy-alpha-D-galactose = alpha-D-FucNAc4-(1->4)-beta-D-ManNAcA-(1->4)-D-GlcNAc-undecaprenyl diphosphate + dTDP + H(+) [RHEA:28759]
  Location: Cell inner membrane; Peripheral membrane protein
  Evidence for the pathway: by sequence model
Member: UDP-N-acetyl-D-mannosaminuronic acid transferase, gene wecG (SG3514), UniProt B5RFQ9, EC 2.4.1.180
  UDP-N-acetyl-alpha-D-mannosaminouronate + N-acetyl-alpha-D-glucosaminyl-di-trans,octa-cis-undecaprenyl diphosphate = beta-D-ManNAcA-(1->4)-alpha-D-GlcNAc-di-trans,octa-cis-undecaprenyl diphosphate + UDP + H(+) [RHEA:28366]
  Evidence for the pathway: by sequence model
Member: Probable ECA polymerase, gene wzyE (SG3515), UniProt B5RFR0
  Location: Cell inner membrane; Multi-pass membrane protein
  Function: Probably involved in the polymerization of enterobacterial common antigen (ECA) trisaccharide repeat units.
  Evidence for the pathway: by sequence model
